Iodoacetamide
Oryctolagus cuniculus, Comparative Toxicogenomics Database, MeSH D007460

Effects on cell and tissue processes:
- Iodoacetamide results in decreased manganese ion transmembrane transport, in Reticulocytes, Cells, Cultured (PMID 8735697)
- Iodoacetamide results in decreased manganese ion transmembrane transport, in Erythrocytes, Cells, Cultured (PMID 8735697)
